Serine, one-carbon cycle, glycine synthesis (SOG) pathway
Contribution of serine, folate and glycine metabolism to the ATP, NADPH and purine requirements of cancer cells. P M Tedeschi, et al. Cell Death Dis. 2013 Oct;4(10):e877. PMC3920946, F1

The serine, one-carbon cycle, glycine synthesis (SOG) pathway. Schematic representation of the reactions involved in the SOG pathway, including serine synthesis (green), one-carbon cycle (red) and GC (blue) and the crosstalk with other pathways. The reaction directions are deduced from the inferred fluxes in the NCI60 panel of tumor-derived cell lines (see text for details)

Text mining of the figure suggests these Homo sapiens genes: PHGDH, DHFR, PSPH, MTHFR, HLA-DRB1, SHMT1, MTHFD1, SHMT2, MTHFD2, GART, MTHFD2L, ATIC, MTHFD1L, SLC25A32, GC, GLDC, DLD, AMT, NNT
Text mining of the figure suggests these Mus musculus genes: Phgdh, Dhfr, thf, Psph, Mthfr, Shmt1, Mthfd1, Shmt2, Mthfd2, Gart, Mthfd2l, Atic, Mthfd1l, Slc25a32, Gc, Gldc, Dld, Amt, am, Nnt
